diacetoxyscirpenol
Mus musculus, Comparative Toxicogenomics Database, MeSH C001809

Diacetoxyscirpenol results in decreased expression of mRNA:
- Arc, Casp12, Casp9, Ccnb1, Cdk4, Cdkn2a, Chrna7, Gria3, Grin2a, Kit, Ogg1, Parp1, Ptgs2, Rb1, Slc17a7, Trp53 (PMID 31836554)

Diacetoxyscirpenol results in increased expression of mRNA:
- Gria1, Gria2, Itsn1, Slc17a6 (PMID 31836554)

Interactions in context:
- diacetoxyscirpenol results in increased expression of and results in increased secretion of GIP protein (PMID 28666375)

Effects on cell and tissue processes:
- diacetoxyscirpenol results in decreased adult feeding behavior (PMID 28666375)
- diacetoxyscirpenol results in increased apoptotic process, in Hippocampus, Dentate Gyrus (PMID 31836554)
- diacetoxyscirpenol results in increased lipid catabolic process, in Hippocampus, Dentate Gyrus (PMID 31836554)
- [diacetoxyscirpenol results in increased lipid catabolic process] which results in increased abundance of Malondialdehyde, in Hippocampus, Dentate Gyrus (PMID 31836554)
- diacetoxyscirpenol results in increased negative regulation of appetite (PMID 28666375)
